EC 3.4.21.62: Subtilisin (BRENDA) (part 10 of 11)
Reaction: Hydrolysis of proteins with broad specificity for peptide bonds, and a preference for a large uncharged residue in P1. Hydrolyses peptide amides

Protein in Avena sativa: studied in [Vartapetian 2011]
Inhibitors (-) in Avena sativa: aldehyde and fluoromethyketone (FMK)-based inhibitors inhibit SAS-1 and -2 reversibly and only CMK-based inhibitors irreversibly inhibit the enzyme [Vartapetian 2011]
Function in Avena sativa: physiological function (some caspase-like activities are attributable to the plant subtilisin-like proteases, saspases and phytaspases. Enzyme hydrolyzes a range of tetrapeptide caspase substrates following the aspartate residue. Enzyme is implicated the proteolytic degradation of ribulose-1,5-bisphosphate carboxylase/oxygenase (Rubisco) during biotic and abiotic programmed cell death) [Vartapetian 2011]
Localisation in Avena sativa: extracellular [Vartapetian 2011]
Post-translational modification in Avena sativa: proteolytic modification (expressed as pre-pro-proteins whose prodomains are autocatalytically processed) [Vartapetian 2011]
Molecular weight in Avena sativa: 74500 Da (MALDI-TOF) [Vartapetian 2011]; 84000 Da (SDS-PAGE) [Vartapetian 2011]
Names used in Avena sativa: SAS-1 (extensive homology to other plant subtilisin-like serine protease) [Vartapetian 2011]; saspase (saspase: serine proteases exhibting aspase activity) [Vartapetian 2011]

Protein in Solanum lycopersicum: studied in [Tian 2005, Vartapetian 2011]
Inhibitors (-) in Solanum lycopersicum: EPI1a (four-cysteine atypical Kazal-domain of protease inhibitor EPI1 from Phytophthora infestans. 80% inhibition at 0.00015 mM) [Tian 2005]; EPI1b (typical Kazal-domain of protease inhibitor EPI1 from Phytophthora infestans, little inhibitory effect) [Tian 2005]
Ki in Solanum lycopersicum: 0.0000043 mM for EPI1a (predicted by use of Laskowski algorithm) [Tian 2005]; 50 mM for EPI1b (predicted by use of Laskowski algorithm) [Tian 2005]
Function in Solanum lycopersicum: physiological function (pathogenesis related protein which is shown to be one of several subtilases that are specifically induced following pathogen infection. P69 is suggested to process a leucin-rich repeat cell wall protein in virus-infected tomato plants) [Vartapetian 2011]
Names used in Solanum lycopersicum: P69 subtilase [Vartapetian 2011]; SISBT3 subtilase [Vartapetian 2011]

Protein in Nicotiana tabacum / Oryza sativa: studied in [Vartapetian 2011]
Substrates and products in Nicotiana tabacum / Oryza sativa: enzyme is able to hydrolyze a range of fluorogenic substrates, including AFC derivatives of VEID, VAD, YVAD, IETD, VDVAD and LEHD [Vartapetian 2011]
Function in Nicotiana tabacum / Oryza sativa: physiological function (enzyme shows caspase specificity) [Vartapetian 2011]; physiological function (some caspase-like activities are attributable to the plant subtilisin-like proteases, saspases and phytaspases. Enzyme hydrolyzes a range of tetrapeptide caspase substrates following the aspartate residue. In response to death-inducing stimuli, phytaspase is shown to re-localize to the cell interior) [Vartapetian 2011]
Localisation in Nicotiana tabacum / Oryza sativa: extracellular (extracellular in healthy tissues, shifts to cytoplasm upon programmed cell death induction) [Vartapetian 2011]
Post-translational modification in Nicotiana tabacum / Oryza sativa: proteolytic modification (expressed as pre-pro-proteins whose prodomains are autocatalytically processed) [Vartapetian 2011]
Molecular weight in Nicotiana tabacum / Oryza sativa: 80000 Da (single polypeptide chain) [Vartapetian 2011]
Names used in Nicotiana tabacum / Oryza sativa: phytophase (extensive homology to other plant subtilisin-like serine protease, phytaspase: a plant aspartate-specific protease) [Vartapetian 2011]

Protein in Trichomonas vaginalis: sub1 (D3G8F6) [Hernandez-Romano 2010]
Expression in Trichomonas vaginalis: up-regulated (transcript abundance is found to be modulated by the availability of iron in the growth medium) [Hernandez-Romano 2010]
Localisation in Trichomonas vaginalis: cytoplasm (immunofluorescence shows SUB1 on the trichomonad surface, and in dispersed vesicles throughout the cytoplasm) [Hernandez-Romano 2010]
Post-translational modification in Trichomonas vaginalis: proteolytic modification (in silico analyses predicts signal and pro-peptides at the N-terminus) [Hernandez-Romano 2010]
Molecular weight in Trichomonas vaginalis: 82000 Da (Western blot, mature form) [Hernandez-Romano 2010]; 101000 Da (calculated fromc DNA) [Hernandez-Romano 2010]
Names used in Trichomonas vaginalis: SUB1 [Hernandez-Romano 2010]; subtilisin-like serine protease [Hernandez-Romano 2010]

Protein in Bacillus sp. (in: Bacteria) Ak1: strain Ak.1 [Toogood 2000]; Q45670 (strain Ak.1) [Smith 1999]
Substrates and products in Bacillus sp. (in: Bacteria) Ak1: little or no reaction with Glu-Phe-p-nitroanilide, benzyloxycarbonyl-Phe-p-nitroanilide, Suc-Phe-p-nitroanilide, acetyl-Phe-p-nitroanilide, Phe-p-nitroanilide, Gly-p-nitroanilide and Ala-p-nitroanilide at 75°C, and Val-Leu-Lys-p-nitroanilide, benzoyl-Arg-p-nitroanilide, Suc-Ala-Ala-p-nitroanilide, benzoyl-Tyr-p-nitroanilide, benzyloxycarbonyl-Lys-Arg-p-nitroanilide, and benzyloxycarbonyl-Arg-p-nitroanilide at 40°C [Toogood 2000]; succinyl-AAPF-p-nitroanilide + H2O -> succinyl-AAPF + p-nitroaniline [Toogood 2000]; Succinyl-Ala-Ala 4-nitroanilide + H2O -> ? [Toogood 2000]; Succinyl-Ala-Ala-Ala 4-nitroanilide + H2O -> ? [Toogood 2000]; succinyl-Ala-Ala-Pro-Phe-4-nitroanilide + H2O -> succinyl-Ala-Ala-Pro-Phe + 4-nitroaniline [Toogood 2000]

Protein in Euphausia superba: collected at Base Frei Montalva, King George Island, Chilean Antarctic [Acevedo 2013]
Substrates and products in Euphausia superba: succinyl-Ala-Ala-Pro-Phe-4-nitroanilide + H2O -> succinyl-Ala-Ala-Pro-Phe + 4-nitroaniline [Acevedo 2013]
Function in Euphausia superba: structure homology modeling, structure comparisons, overview [Acevedo 2013]; physiological function (a cold-adapted protease, residue Ala284 is an important cold-adaptation determinant of the enzyme) [Acevedo 2013]
Temperature optimum in Euphausia superba: 25 °C (assay at) [Acevedo 2013]
Cloning in Euphausia superba: DNA and amino acid sequence determination and analysis [Acevedo 2013]
Names used in Euphausia superba: subtilisin-like protease [Acevedo 2013]

Protein in Bacillus subtilis IBTC-3: studied in [Glowacka 2005]
Substrates and products in Bacillus subtilis IBTC-3: acetyl-L-Phe + ethanol <=> acetyl-L-Phe ethyl ester + H2O [Glowacka 2005]; acetyl-L-Phe ethyl ester + H2O <=> acetyl-L-Phe + ethanol [Glowacka 2005]; acetyl-L-Tyr ethyl ester + H2O <=> acetyl-L-Tyr + ethanol [Glowacka 2005]; Benzoyl-L-Arg ethyl ester + H2O <=> Benzoyl-L-Arg + ethanol [Glowacka 2005]; Urea-denatured hemoglobin + H2O -> ? [Glowacka 2005]

Protein in Alkalihalobacillus clausii GMBAE 42: highest activity in late stationary growth phase in protein-rich medium at pH 10.5 [Kazan 2005]
Substrates and products in Alkalihalobacillus clausii GMBAE 42: Hammarsten casein + H2O -> ? (activation energy for hydrolysis 10.59 kcal per mol) [Kazan 2005]; N-succinyl-L-Ala-L-Ala-L-L-Ala-4-nitroanilide + H2O -> ? (3.8% of the activity with N-succinyl-L-Ala-L-Ala-L-Pro-L-Phe-4-nitroanilide) [Kazan 2005]; N-succinyl-L-Ala-L-Ala-L-Pro-L-Leu-4-nitroanilide + H2O -> ? (19% of the activity with N-succinyl-L-Ala-L-Ala-L-Pro-L-Phe-4-nitroanilide) [Kazan 2005]; N-succinyl-L-Ala-L-Ala-L-Pro-L-Phe-4-nitroanilide + H2O -> ? [Kazan 2005]; N-succinyl-L-Ala-L-Ala-L-Val-4-nitroanilide + H2O -> ? (2.2% of the activity with N-succinyl-L-Ala-L-Ala-L-Pro-L-Phe-4-nitroanilide) [Kazan 2005]

Protein in Bacillus subtilis JB1: B6VFQ8 (JB1) [Sung 2010]
Substrates and products in Bacillus subtilis JB1: Ala-Ala-Phe 7-amido-4-methylcoumarin + H2O -> ? [Sung 2010]; azocasein + H2O -> ? [Sung 2010]; Bovine serum albumin + H2O -> ? [Sung 2010]; Fibrinogen + H2O -> ? [Sung 2010]; Gelatin + H2O -> ? [Sung 2010]

Protein in Alkalimonas collagenimarina AC40T: Q3O60_04565 (D0VYQ9) [Kurata 2010]
Substrates and products in Alkalimonas collagenimarina AC40T: casein + H2O -> ? (38% activity relative to gelatin as substrate. Also purified AcpII-C and AcpII-C-DELTAPA act well on casein) [Kurata 2010]; Collagen + H2O -> ? (81% activity relative to gelatin as substrate. Also purified AcpII-C and AcpII-C-DELTAPA act well on collagen) [Kurata 2010]; Gelatin + H2O -> ? (best substrate for AcpII. Also purified AcpII-C and AcpII-C-DELTAPA act well on gelatin) [Kurata 2010]; Keratin + H2O -> ? (1.5% activity relative to gelatin as substrate) [Kurata 2010]; N-succinyl-Ala-Ala-Val-Ala-p-nitroanilide and keratin are poor substrates for AcpII, with relative hydrolysis rates of 1-1.5% of the activity toward N-succinyl-Ala-Ala-Pro-Phe-p-nitroanilide or gelatin, respectively [Kurata 2010]

Protein in Aspergillus versicolor: studied in [Shi 2011]
Function in Aspergillus versicolor: physiological function (principal allergen produced by Aspergillus strains) [Shi 2011]
Molecular weight in Aspergillus versicolor: 41000 Da (SDS-PAGE) [Shi 2011]
Cloning in Aspergillus versicolor: overexpressed in Escherichia coli as a His-tagged fucion protein [Shi 2011]
Purification in Aspergillus versicolor: using Ni-NTA chromatography [Shi 2011]
Names used in Aspergillus versicolor: Asp v 13 (subtilisin-like serine protease) [Shi 2011]

Protein in Fusarium equiseti CBS119568: gene prtS8A [Juntunen 2015a]
Substrates and products in Fusarium equiseti CBS119568: beta-casein + H2O -> ? (from bovine milk) [Juntunen 2015a]; Cytochrome c + H2O -> ? (from equine heart) [Juntunen 2015a]; the Fusarium equiseti Fe protease has a broad substrate specificity, almost all amino acid residues are accepted at position P1, even though it shows some preference for cleavage at the C-terminal side of asparagine and histidine residues. The S4 subsite of Fe protease favors aspartic acid and threonine, substrate specificity and comprison to other subtilisin and selected fungal subtilisin-like proteases, overview [Juntunen 2015a]; Suc-Ala-Ala-Pro-Phe-4-nitroanilide + H2O -> Suc-Ala-Ala-Pro-Phe + 4-nitroaniline [Juntunen 2015a]; ubiquitin + H2O -> ? (from bovine blood cells) [Juntunen 2015a]

Protein in Vibrio cholerae serotype O1 ATCC 39315 / Vibrio cholerae serotype O1 C6706 / Vibrio cholerae serotype O1 El Tor Inaba N16961: VC_0157 (Q9KVI8) [Howell 2019]
Natural substrates and products in Vibrio cholerae serotype O1 ATCC 39315 / Vibrio cholerae serotype O1 C6706 / Vibrio cholerae serotype O1 El Tor Inaba N16961: intelectin + H2O -> ? (enzyme IvaP is able to cleave purified intelectin, which inhibits intelectin binding to Vibrio cholerae) [Howell 2019]; Ser361 contributes to IvaP autoprocessing in stationary-phase cultures [Howell 2019]
Substrates and products in Vibrio cholerae serotype O1 ATCC 39315 / Vibrio cholerae serotype O1 C6706 / Vibrio cholerae serotype O1 El Tor Inaba N16961: intelectin + H2O -> ? [Howell 2019]; enzyme IvaP performs autoprocessing involving residue Ser361. Identification of the N-terminal enzyme IvaP cleavage sequence AAQDNV [Howell 2019]; N-succinyl-Ala-Ala-Pro-Phe-4-nitroanilide + H2O -> N-succinyl-Ala-Ala-Pro-Phe + 4-nitroaniline [Howell 2019]

Protein in Penicillium cyclopium: studied in [Koszelak 1997]
Metals and ions in Penicillium cyclopium: shows no evidence of Ca2+ activation [Koszelak 1997]
Localisation in Penicillium cyclopium: extracellular [Koszelak 1997]
Molecular weight in Penicillium cyclopium: 31000 Da [Koszelak 1997]
Cloning in Penicillium cyclopium: cloned and amino acid sequence deduced from its cDNA [Koszelak 1997]

Protein in Arthrobotrys musiformis: A1YN94 [Li 2010]
Function in Arthrobotrys musiformis: physiological function (subtilisin-like serine proteases from nematode-trapping fungi are involved in the penetration and digestion of nematode cuticles) [Li 2010]
Source tissue in Arthrobotrys musiformis: mycelium [Li 2010]
Molecular weight in Arthrobotrys musiformis: 42000 Da (calculated online with ProtParam tools) [Li 2010]
Names used in Arthrobotrys musiformis: subtilisin-like serine protease [Li 2010]

Protein in Arthrobotrys psychrophilus: A1YN96 [Li 2010]
Function in Arthrobotrys psychrophilus: physiological function (subtilisin-like serine proteases from nematode-trapping fungi are involved in the penetration and digestion of nematode cuticles) [Li 2010]
Source tissue in Arthrobotrys psychrophilus: mycelium [Li 2010]
Molecular weight in Arthrobotrys psychrophilus: 42000 Da (calculated online with ProtParam tools) [Li 2010]
Names used in Arthrobotrys psychrophilus: subtilisin-like serine protease [Li 2010]

Protein in Arthrobotrys yunnanensis: A1YN95 [Li 2010]
Function in Arthrobotrys yunnanensis: physiological function (subtilisin-like serine proteases from nematode-trapping fungi are involved in the penetration and digestion of nematode cuticles) [Li 2010]
Source tissue in Arthrobotrys yunnanensis: mycelium [Li 2010]
Molecular weight in Arthrobotrys yunnanensis: 42000 Da (calculated online with ProtParam tools) [Li 2010]
Names used in Arthrobotrys yunnanensis: subtilisin-like serine protease [Li 2010]

Protein in Dactylella shizishanna: A1YN98 [Li 2010]
Function in Dactylella shizishanna: physiological function (subtilisin-like serine proteases from nematode-trapping fungi are involved in the penetration and digestion of nematode cuticles) [Li 2010]
Source tissue in Dactylella shizishanna: mycelium [Li 2010]
Molecular weight in Dactylella shizishanna: 41300 Da (calculated online with ProtParam tools) [Li 2010]
Names used in Dactylella shizishanna: subtilisin-like serine protease [Li 2010]

Protein in Purpureocillium lilacinum: A8QMW6 [Li 2010]
Substrates and products in Purpureocillium lilacinum: degrades protein components of both nematode (Meloidogyne sp.) and insect (Phthorimaea opercullella) eggs [Li 2010]
Function in Purpureocillium lilacinum: physiological function (subtilisin-like serine proteases from nematode-trapping fungi are involved in the penetration and digestion of nematode cuticles) [Li 2010]
Names used in Purpureocillium lilacinum: PSP-3 [Li 2010]; subtilisin-like serine protease [Li 2010]

Protein in Bacillus subtilis DB428: a clone producing Q103R subtilisin E [Economou 1992]
Substrates and products in Bacillus subtilis DB428: Ala-Ala-Pro-Phe 4-nitroanilide + H2O -> ? [Economou 1992]; random mutagenesis to enhance the activity of subtilisin in organic solvents [Economou 1992]; succinyl-Ala-Ala-Pro-Phe 4-nitroanilide + H2O -> succinyl-Ala-Ala-Pro-Phe + 4-nitroaniline [Economou 1992]

Protein in Bacillus subtilis 72: studied in [Gololobov 1992, Anikina 2006]
Substrates and products in Bacillus subtilis 72: influence of substrate structure of N-protected peptide nitroanilides of the types: benzyloxycarbonyl-A2-A1 4-nitroanilide, benzyloxycarbonyl-A3-A2-A1 4-nitroanilide, benzyloxycarbonyl-A4-A3-A2-A1 4-nitroanilide, subsite S1 is of broad selectivity: preference for hydrophobic amino acid residues (i.e. leucine and phenylalanine) the beta-branched and the basic amino acid residues cannot interact with the S1 subsite and the hydrolysis of the corresponding peptides occurs exclusively at the A2-A1 bond. If S1/A1 interactions are weak (Ala, norvaline, norleucine) the amino acid residue A1 can interact with subsites S1 and S1' resulting in the hydrolysis of two bonds (A1 4-nitroanilide and A2-A1). The subsite S2 reveals a preference for small amino acid residues [Gololobov 1992]; Glp-Ala-Ala-Leu-p-nitroanilide + H2O -> ? [Anikina 2006]; Z-Ala-Ala-Leu-p-nitroanilide + H2O -> ? [Anikina 2006]

Protein in Bacillus sp. (in: Bacteria) DJ-4: isolated from Korean fermented soybean food, Doen-Jang [Kim 2000]; Q6IT79 (proenzyme) [Choi 2004]
Substrates and products in Bacillus sp. (in: Bacteria) DJ-4: Fibrin + H2O -> ? (strain DJ-4) [Kim 2000]; Fibrinogen + H2O -> ? (rapid hydrolysis of Aalpha-, Bbeta- and gamma-chains. At very low concentration, no cleavage of gamma-chain) [Choi 2004]

Protein in Parengyodontium album: studied in [Yoshimoto 2004]
Substrates and products in Parengyodontium album: acetyl-L-Ala-L-Ala-L-Ala-4-nitroanilide + H2O -> ? [Yoshimoto 2004]; succinyl-L-Ala-L-Ala-L-Ala-4-nitroanilide + H2O -> ? [Yoshimoto 2004]
Application in Parengyodontium album: synthesis (preparation of liposomes containing the enzyme and modulation of membrane permeability by cholate results in a nano-bioreactor system with higher apparent substrate selectivity than free enzyme due to different permeation of membrane by the substrates) [Yoshimoto 2004]

Protein in Aspergillus fumigatus: studied in [Davies 2005]
Inhibitors (-) in Aspergillus fumigatus: enzyme-specific, thermostable inhibitor from Physarum polycephalum with molecular mass of 32-33 kDa, 50% inhibition at 0.00014 mM [Davies 2005]
Localisation in Aspergillus fumigatus: extracellular [Davies 2005]
Names used in Aspergillus fumigatus: ALP1 [Davies 2005]

Protein in Drechslerella coelobrocha: A1YN97 [Li 2010]
Function in Drechslerella coelobrocha: physiological function (subtilisin-like serine proteases from nematode-trapping fungi are involved in the penetration and digestion of nematode cuticles) [Li 2010]
Source tissue in Drechslerella coelobrocha: mycelium [Li 2010]
Names used in Drechslerella coelobrocha: subtilisin-like serine protease [Li 2010]

Protein in Bacillus subtilis QK02: QK02 [Yan 2009]; Q7WVA6 [Zhou 2017]
Substrates and products in Bacillus subtilis QK02: Fibrin + H2O -> ? [Yan 2009]; performance of a thrombolytic activity assay [Zhou 2017]

Protein in Glycine max: studied in [Vartapetian 2011]
Substrates and products in Glycine max: displays preference for cleavage after Glu [Vartapetian 2011]
Function in Glycine max: physiological function (involved in proteolysis of the seed storage protein, beta-conglycinin) [Vartapetian 2011]
Names used in Glycine max: C1 subtilase [Vartapetian 2011]

Protein in Fusarium equiseti CBS 119568: studied in [Juntunen 2015b]
Substrates and products in Fusarium equiseti CBS 119568: beta-casein + H2O -> ? [Juntunen 2015b]; the Fe protease is active against beta-casein, while it shows poor activity with cytochrome c and ubiquitin. beta-Casein is fully digested, while cytochrome c and ubiquitin are not. Autoproteolytic degradation (autoproteolysis) of the purified recombinant Fe protease. The Fe protease has a broad substrate specificity: almost all amino acid residues are accepted at positions P1-4 and P1'-P4'. The protease has a slight preference for His and Asn in position P1. There are only two amino acids, Pro and Asp, which are rarely found in position P1. Hydrophobic amino acids are overrepresented in position P2, but Gly, Asp, and the aromatic amino acids Phe and Tyr are rarely found in P2. Gly and Thr are favored in position P3 and Thr and Asp in position P4. Tyrosine is common in the P1' position, unlike Phe which is rarely found in position P1'. Compared to other proteases, the Fe protease has unique cleavage site specificity [Juntunen 2015b]; Suc-Ala-Ala-Pro-Phe-4-nitroanilide + H2O -> Suc-Ala-Ala-Pro-Phe + 4-nitroaniline [Juntunen 2015b]

Protein in Bacillus subtilis JN-S7: studied in [Tang 2019]
Substrates and products in Bacillus subtilis JN-S7: alpha-casein + H2O -> ? (SES7 clleavage pattern, overview) [Tang 2019]; beta-casein + H2O -> ? (SES7 clleavage pattern, overview) [Tang 2019]; the wild-type enzyme performs autoproteolysis, while the enzyme mutant S221C does not. The cleavage patterns of SES7 is determined by hydrolysates peptide profile, it prefers amino acids Q, T, P, or L at P3, P, V and Q at P2, K, L, N, Q, or F at P1, and F, S, or A at P1' [Tang 2019]

Protein in Bacillus subtilis 168: vpr (P29141) [Oskarsson 2019]; aprE (P04189) [Price 2019]
Substrates and products in Bacillus subtilis 168: N-succinyl-Ala-Ala-Pro-Phe-4-nitroanilide + H2O -> N-succinyl-Ala-Ala-Pro-Phe + 4-nitroaniline [Oskarsson 2019]; casein + H2O -> ? [Price 2019]

Protein in Bacillus sp. (in: Bacteria) G-825-6: subtilisin Sendai [Yamagata 1995]
Substrates and products in Bacillus sp. (in: Bacteria) G-825-6: Oxidized insulin B-chain + H2O -> ? (enzyme primarily hydrolyzes Leu15-Tyr16 bond and secondarily Gln4-His5, Ser9-His10, Phe24-Phe25 and Lys29-Ala30) [Yamagata 1995]; Succinyl-Leu-Leu-Val-Tyr 4-methylcoumarin 7-amide + H2O -> ? [Yamagata 1995]

Protein in Bacillus sp. (in: Bacteria) GX6644: subtilisin GX [Gilliland 1987, Durham 1993]
Substrates and products in Bacillus sp. (in: Bacteria) GX6644: high elastolytic acitivity [Durham 1993]; preferentially hydrolyzes the ester bond of Ala, but significant hydrolysis is observed with other aliphatic (Gly, Leu) and aromatic (Tyr) amino acids [Durham 1993]

Protein in Bacillus intermedius Mrz 19: strain 3-19 [Balaban 2004]
Substrates and products in Bacillus intermedius Mrz 19: benzyloxycarbonyl-L-Ala-L-Ala-L-Leu-4-nitroanilide + H2O -> benzyloxycarbonyl-L-Ala-L-Ala-L-Leu + 4-nitroaniline [Balaban 2004]; casein + H2O -> ? [Balaban 2004]

Protein in Leishmania donovani: studied in [Swenerton 2010]
Function in Leishmania donovani: malfunction (gene knock-out results in reduced ability by the parasite to undergo promastigote to amastigote differentiation in vitro. SUB-deficient Leishmania display reduced virulence in infection models. SUB knock-out parasites show altered regulation of the terminal peroxidases of the trypanothione reductase system and the predominant tryparedoxin peroxidases are decreased in SUB-/- parasites. knock-out parasites show increased sensitivity to hydroperoxide. Data suggest that subtilisin is the maturase for tryparedoxin peroxidases and is necessary for full virulence) [Swenerton 2010]
Names used in Leishmania donovani: subtilisin protease [Swenerton 2010]

Protein in Thermoactinomyces vulgaris: studied in [Tiberti 2011]
Crystal structure in Thermoactinomyces vulgaris: a comparative study of psychrophilic, mesophilic and thermophilic subtilisin-like serine proteases by all-atom molecular dynamics simulations is performed. The thermophilic subtilisin presents a high affinity calcium binding site which is not structurally conserved in the mesophilic and psychrophilic counterparts, which at the same position show a stable salt bridge network and no stabilizing intra-molecular interactions, respectively [Tiberti 2011]
Names used in Thermoactinomyces vulgaris: thermophilic thermitase [Tiberti 2011]

Protein in Bacillus subtilis RT-5: thermostable soil isolate from the Tharparkar desert of Pakistan [Kamal 1995]
Substrates and products in Bacillus subtilis RT-5: succinyl-Ala-Ala-Pro-Phe 4-nitroanilide + H2O -> succinyl-Ala-Ala-Pro-Phe + 4-nitroaniline [Kamal 1995]

Protein in Alkalihalobacillus alcalophilus: Opticlean [Sobek 1990]
Crystal structure in Alkalihalobacillus alcalophilus: crystal structure at 2.4 A resolution [Sobek 1990]

Protein in Bacillus subtilis CN2: growth on soy peptone medium [Uchida 2004]
Substrates and products in Bacillus subtilis CN2: casein + H2O -> ? [Uchida 2004]

Protein in Dichelobacter nodosus C305: bprB (Q46547) (BprB) [Wong 2010]
Substrates and products in Dichelobacter nodosus C305: N-methoxysuccinyl-Ala-Ala-Pro-Val-p-nitroanilide + H2O -> N-methoxysuccinyl-Ala-Ala-Pro-Val + p-nitroaniline [Wong 2010]

References:
[Kamal 1995] Kamal, M.; Höög, J.O.; Kaiser, R.; Shafqat, J.; Razzaki, T.; Zaidi, Z.H.; Jörnvall, H. Isolation, characterization and structure of subtilisin from a thermostable Bacillus subtilis isolate (1995), FEBS Lett., 374, 363-366.
[Sobek 1990] Sobek, H.; Hecht, H.J.; Hofmann, B.; Aehle, W.; Schomburg, D. Crystal structure of an alkaline protease from Bacillus alcalophilus at 2.4 A resolution (1990), FEBS Lett., 274, 57-60.
[Economou 1992] Economou, C.; Chen, K.; Arnold, F.H. Random mutagenesis to enhance the activity of subtilisin in organic solvents: characterization of Q103R subtilisin E (1992), Biotechnol. Bioeng., 39, 658-662.
[Gololobov 1992] Gololobov,M.Y.; Morozova, I.P.; Vojushina, T.L.; Timokhina, E.A.; Stepanov, V.M. Subtilisin from Bacillus subtilis strain 72. The influence of substrate structure, temperature and pH on catalytic properties (1992), Biochim. Biophys. Acta, 1118, 267-276.
[Yamagata 1995] Yamagata, Y.; Isshiki, K.; Ichishima, E. Subtilisin Sendai from alkalophilic Bacillus sp.: molecular and enzymatic properties of the enzyme and molecular cloning and characterization of the gene, aprS (1995), Enzyme Microb. Technol., 17, 653-663.
[Gilliland 1987] Gilliland, G.L.; Howard, A.J.; Winborne, E.L.; Poulos, T.L.; Stewart, D.B.; Durham, D.R. Crystallization and preliminary x-ray diffraction studies of subtilisin GX from Bacillus sp. GX6644 (1987), J. Biol. Chem., 262, 4280-4283.
[Durham 1993] Durham, D.R. The elastolytic properties of subtilisin GX from alkalophilic Bacillus sp. strain 6644 provides a means of differentiation from other subtilisins (1993), Biochem. Biophys. Res. Commun., 194, 1365-1370.
[Toogood 2000] Toogood, H.S.; Smith, C.A.; Baker, E.N.; Daniel, R.M. Purification and characterization of Ak.1 protease, a thermostable subtilisin with a disulphide bond in the substrate-binding cleft (2000), Biochem. J., 350, 321-328.
[Koszelak 1997] Koszelak, S.; Ng, J.D.; Day, J.; Ko, T.P.; Greenwood, A.; McPherson, A. The crystallographic structure of the subtilisin protease from Penicillium cyclopium (1997), Biochemistry, 36, 6597-6604.
[Kim 2000] Kim, S.H.; Choi, N.C. Purification and characterization of subtilisin DJ-4 secreted by Bacillus sp. strain DJ-4 screened from Doen-Jang (2000), Biosci. Biotechnol. Biochem., 64, 1722-1725.
[Smith 1999] Smith, C.A.; Toogood, H.S.; Baker, H.M.; Daniel, R.M.; Baker, E.N. Calcium-mediated thermostability in the subtilisin superfamily: the crystal structure of Bacillus Ak.1 protease at 1.8 A resolution (1999), J. Mol. Biol., 294, 1027-1040.
[Balaban 2004] Balaban, N.P.; Mardanova, A.M.; Sharipova, M.R.; Gabdrakhmanova, L.A.; Sokolova, E.A.; Rudenskaya, G.N.; Leshchinskaya, I.B. Purification and characterization of serine proteinase 2 from Bacillus intermedius 3-19 (2004), Biochemistry (Moscow), 69, 420-426.
[Yoshimoto 2004] Yoshimoto, M.; Wang, S.; Fukunaga, K.; Treyer, M.; Walde, P.; Kuboi, R.; Nakao, K. Enhancement of apparent substrate selectivity of proteinase K encapsulated in liposomes through a cholate-induced alteration of the bilayer permeability (2004), Biotechnol. Bioeng., 85, 222-233.
[Tian 2005] Tian, M.; Kamoun, S. A two disulfide bridge Kazal domain from Phytophthora exhibits stable inhibitory activity against serine proteases of the subtilisin family (2005), BMC Biochem., 6, 15.
[Glowacka 2005] Glowacka, A.E.; Podstawka, E.; Szczesna-Antczak, M.H.; Kalinowska, H.; Antczak, T. Kinetic and molecular properties of Bacillus subtilis IBTC-3 subtilisin (2005), Comp. Biochem. Physiol. B, 140, 321-331.
[Choi 2004] Choi, N.S.; Chang, K.T.; Jae Maeng, P.; Kim, S.H. Cloning, expression, and fibrin (ogen)olytic properties of a subtilisin DJ-4 gene from Bacillus sp. DJ-4 (2004), FEMS Microbiol. Lett., 236, 325-331.
[Kazan 2005] Kazan, D.; Denizci, A.A.; Oner, M.N.; Erarslan, A. Purification and characterization of a serine alkaline protease from Bacillus clausii GMBAE 42 (2005), J. Ind. Microbiol. Biotechnol., 32, 335-344.
[Davies 2005] Davies, D.A.; Kalinina, N.A.; Samokhvalova, L.V.; Malakhova, G.V.; Scott, G.; Venning, G.; Volynskaya, A.M.; Nesmeyanov, V.A. Isolation and characterization of the ALP1 protease from Aspergillus fumigatus and its protein inhibitor from Physarum polycephalum (2005), Russ. J. Bioorg. Chem., 31, 229-237.
[Uchida 2004] Uchida, H.; Kondo, D.; Yamashita, S.; Tanaka, T.; Tran, L.H.; Nagano, H.; Uwajima, T. Purification and properties of a protease produced by Bacillus subtilis CN2 isolated from a Vietnamese fish sauce (2004), World J. Microbiol. Biotechnol., 20, 579-582.
[Anikina 2006] Anikina, O.M.; Semashko, T.A.; Oksenoit, E.S.; Lysogorskaya, E.N.; Filippova, I.Y. Native subtilisin Karlsberg and modified subtilisin 72 as effective catalysts of peptide bond formation in organic media (2006), Russ. J. Bioorg. Chem., 32, 116-121.
[Wong 2010] Wong, W.; Kennan, R.M.; Rosado, C.J.; Rood, J.I.; Whisstock, J.C.; Porter, C.J. Crystallization of the virulent and benign subtilisin-like proteases from the ovine footrot pathogen Dichelobacter nodosus (2010), Acta Crystallogr. Sect. F, 66, 289-293.
[Sung 2010] Sung, J.H.; Ahn, S.J.; Kim, N.Y.; Jeong, S.K.; Kim, J.K.; Chung, J.K.; Lee, H.H. Purification, molecular cloning, and biochemical characterization of subtilisin JB1 from a newly isolated Bacillus subtilis JB1 (2010), Appl. Biochem. Biotechnol., 162, 900-911.
[Kurata 2010] Kurata, A.; Uchimura, K.; Kobayashi, T.; Horikoshi, K. Collagenolytic subtilisin-like protease from the deep-sea bacterium Alkalimonas collagenimarina AC40T (2010), Appl. Microbiol. Biotechnol., 86, 589-598.
[Li 2010] Li, J.; Yu, L.; Yang, J.; Dong, L.; Tian, B.; Yu, Z.; Liang, L.; Zhang, Y.; Wang, X.; Zhang, K. New insights into the evolution of subtilisin-like serine protease genes in Pezizomycotina (2010), BMC Evol. Biol., 10, 68.
[Yan 2009] Yan, F.; Yan, J.; Sun, W.; Yao, L.; Wang, J.; Qi, Y.; Xu, H. Thrombolytic effect of Subtilisin QK on carrageenan induced thrombosis model in mice (2009), J. Thromb. Thrombolysis, 28, 444-448.
[Vartapetian 2011] Vartapetian, A.B.; Tuzhikov, A.I.; Chichkova, N.V.; Taliansky, M.; Wolpert, T.J. A plant alternative to animal caspases: subtilisin-like proteases (2011), Cell Death Differ., 18, 1289-1297.
[Swenerton 2010] Swenerton, R.K.; Knudsen, G.M.; Sajid, M.; Kelly, B.L.; McKerrow, J.H. Leishmania subtilisin is a maturase for the trypanothione reductase system and contributes to disease pathology (2010), J. Biol. Chem., 285, 31120-31129.
[Tiberti 2011] Tiberti, M.; Papaleo, E. Dynamic properties of extremophilic subtilisin-like serine-proteases (2011), J. Struct. Biol., 174, 69-83.
[Shi 2011] Shi, C.; Miller, J.D. Characterization of the 41kDa allergen Asp v 13, a subtilisin-like serine protease from Aspergillus versicolor (2011), Mol. Immunol., 48, 1827-1834.
[Hernandez-Romano 2010] Hernandez-Romano, P.; Hernandez, R.; Arroyo, R.; Alderete, J.F.; Lopez-Villasenor, I. Identification and characterization of a surface-associated, subtilisin-like serine protease in Trichomonas vaginalis (2010), Parasitology, 137, 1621-1635.
[Juntunen 2015a] Juntunen, K.; Mäkinen, S.; Isoniemi, S.; Valtakari, L.; Pelzer, A.; Jänis, J.; Paloheimo, M. A new subtilase-like protease deriving from Fusarium equiseti with high potential for industrial applications (2015), Appl. Biochem. Biotechnol., 177, 407-430.
[Acevedo 2013] Acevedo, J.P.; Rodriguez, V.; Saavedra, M.; Munoz, M.; Salazar, O.; Asenjo, J.A.; Andrews, B.A. Cloning, expression and decoding of the cold adaptation of a new widely represented thermolabile subtilisin-like protease (2013), J. Appl. Microbiol., 114, 352-363.
[Juntunen 2015b] Juntunen, K.; Maekinen, S.; Isoniemi, S.; Valtakari, L.; Pelzer, A.; Jaenis, J.; Paloheimo, M. A new subtilase-like protease deriving from Fusarium equiseti with high potential for industrial applications (2015), Appl. Biochem. Biotechnol., 177, 407-430 .
[Tang 2019] Tang, H.; Zhang, J.; Shi, K.; Aihara, H.; Du, G. Insight into subtilisin E-S7 cleavage pattern based on crystal structure and hydrolysates peptide analysis (2019), Biochem. Biophys. Res. Commun., 512, 623-628 .
[Oskarsson 2019] Oskarsson, K.R.; Kristjansson, M.M. Improved expression, purification and characterization of VPR, a cold active subtilisin-like serine proteinase and the effects of calcium on expression and stability (2019), Biochim. Biophys. Acta, 1867, 152-162 .
[Howell 2019] Howell, M.; Dumitrescu, D.G.; Blankenship, L.R.; Herkert, D.; Hatzios, S.K. Functional characterization of a subtilisin-like serine protease from Vibrio cholerae (2019), J. Biol. Chem., 294, 9888-9900 .
[Price 2019] Price, M.A.; Cruz, R.; Baxter, S.; Escalettes, F.; Rosser, S.J. CRISPR-Cas9 in situ engineering of subtilisin E in Bacillus subtilis (2019), PLoS ONE, 14, e0210121 .
[Zhou 2017] Zhou, K.; Dong, Y.; Zheng, H.; Chen, B.; Mao, R.; Zhou, L.; Wang, Y. Expression, fermentation, purification and lyophilisation of recombinant subtilisin QK in Pichia pastoris (2017), Process Biochem., 54, 1-8 .